Curated chemical-gene interactions, Comparative Toxicogenomics Database
Organism: Homo sapiens

The compound results in increased expression of mRNA:
- BRCA2, CCNB1, CCNE1, CDK2, CENPI, CENPM, DCLRE1B, FANCD2, FANCI, FEN1, HMCES, NEFM, NEIL3, OLIG3, POLA2, POLQ, RAD51, RMI1, RRM2, TXNIP (PMID 40692086)

The compound results in decreased expression of mRNA:
- DKK1, DLL1, EYA1, FGF8, FRZB, HES1, MEOX1, MYOCD, PCDH19, PCDH8, PDGFRA, RIPPLY1, RIPPLY2, RSPO3, RUNX1, TBXT, TBX3, TBX6, VEGFA, WNT5A (PMID 40692086)

Interactions in context:
- [CYB5B protein co-treated with CYB5R3 protein co-treated with MTARC1 protein] results in increased reduction of the compound (PMID 22924387)
- [CYB5B protein co-treated with CYB5R3 protein co-treated with MTARC2 protein] results in increased reduction of the compound (PMID 22924387)

Compound: N(4)-hydroxycytidine (MeSH C010737)
